HNRNPU (heterogeneous nuclear ribonucleoprotein U (scaffold attachment factor A))
Signalling relations curated in SPIKE. Organism: Homo sapiens.

- Member of: capped, methylated pre-mRNP:CBC complex (complex); Spliceosomal E Complex (complex); Spliceosomal active C complex with lariat containi (complex)
- Upstream: MYC activates (+) HNRNPU by transcription regulation. MYC putative target genes [Zeller 2006, PMID 17093053]
- Upstream: ATM regulates (effect not stated) HNRNPU by phosphorylation
- Upstream: PRKDC regulates (effect not stated) HNRNPU by phosphorylation [Berglund 2009, PMID 19351595]
- Upstream: ATR regulates (effect not stated) HNRNPU by phosphorylation. QIN [Mu 2007, PMID 17478428]
- Upstream: DNA-PK regulates (effect not stated) HNRNPU by phosphorylation [Berglund 2009, PMID 19351595]
- Interacts with: PRMT1 (IP) [PMID 16713569]; TRAF2 [PMID 14743216]; TOP1 (Y2H) [PMID 17145710]; TNFRSF1B (Y2H) [PMID 14743216, 17145710]; IKBKB (Y2H) [PMID 14743216, 17145710]; WBP4 [PMID 16055720]; YWHAZ [PMID 15161933]; NDRG1 (Y2H) [PMID 17145710, 17220478]; HNRNPK (IP) [PMID 16713569]; IKBKG (Y2H) [PMID 14743216, 17145710]; RELB (Y2H) [PMID 14743216, 17145710]; RELA (Y2H) [PMID 14743216, 17145710]; NFKB2 (Y2H) [PMID 14743216, 17145710]; NFKBIB (Y2H) [PMID 14743216, 17145710]; SFN [PMID 15778465]; MAP3K14 (IP) [PMID 14743216]; GAS7 [PMID 16055720]; GRB2 (Y2H) [PMID 17145710]; MAP4K4 [PMID 14743216]; SMN2 (Y2H) [PMID 8670859]; STAU1 (Y2H) [PMID 17145710]; TANK (Y2H) [PMID 14743216, 17145710]